Reactions of EC class 3.5.4 outside named pathways (BKMS-react)

1. a 2-amino-4-hydroxypteridine + H2O = a 2,4-dihydroxypteridine + NH3
   enzyme: pterin deaminase (EC 3.5.4.11)
   note: natural substrates
   ids: KEGG R02815; MetaCyc PTERIN-DEAMINASE-RXN; SABIO-RK 2683; BRENDA BR22733
2. blasticidin S + H2O = deaminohydroxyblasticidin S + NH3
   enzyme: blasticidin-S deaminase (EC 3.5.4.23)
   note: natural substrates
   ids: KEGG R03800; MetaCyc BLASTICIDIN-S-DEAMINASE-RXN; BRENDA BR22738
3. sepiapterin + H2O = xanthopterin-B2 + NH3
   enzyme: pterin deaminase (EC 3.5.4.11); sepiapterin deaminase (EC 3.5.4.24)
   note: natural substrates
   ids: KEGG R02974; MetaCyc SEPIAPTERIN-DEAMINASE-RXN; SABIO-RK 2828; BRENDA BR22739
4. ADP + H2O = IDP + NH3
   enzyme: adenosine-phosphate deaminase (EC 3.5.4.17); ADP deaminase (EC 3.5.4.7)
   note: natural substrates
   ids: KEGG R00123; MetaCyc ADP-DEAMINASE-RXN; BRENDA BR22744
5. ATP + H2O = ITP + NH3
   enzyme: adenosine-phosphate deaminase (EC 3.5.4.17); ATP deaminase (EC 3.5.4.18); ADP deaminase (EC 3.5.4.7)
   note: natural substrates
   ids: KEGG R00088; MetaCyc ATP-DEAMINASE-RXN; BRENDA BR26112
6. 1-(4-amino-2-methylpyrimid-5-ylmethyl)-3-(2-hydroxyethyl)-2-methylpyridinium + H2O = 1-(4-hydroxy-2-methylpyrimid-5-ylmethyl)-3-(2-hydroxyethyl)-2-methylpyridinium + NH3
   enzyme: pyrithiamine deaminase (EC 3.5.4.20)
   note: natural substrates
   ids: MetaCyc PYRITHIAMIN-DEAMINASE-RXN; BRENDA BR26114
7. S-adenosyl-L-homocysteine + H2O = S-inosyl-L-homocysteine + NH3
   enzyme: S-adenosylhomocysteine deaminase (EC 3.5.4.28)
   note: natural substrates
   ids: KEGG R00193; MetaCyc S-ADENOSYLHOMOCYSTEINE-DEAMINASE-RXN; SABIO-RK 739; BRENDA BR29525
8. 8-oxoguanine + H2O = urate + NH3
   enzyme: 8-oxoguanine deaminase (EC 3.5.4.32)
   note: natural substrates
   ids: MetaCyc RXN-11455; BRENDA BR49917
9. adenine37 in tRNAAla + H2O = hypoxanthine37 in tRNAAla + NH3
   enzyme: tRNAAla(adenine37) deaminase (EC 3.5.4.34)
   note: natural substrates, nucleotide
   ids: MetaCyc RXN-13996; BRENDA BR50463
10. cytosine8 in tRNA + H2O = uracil8 in tRNA + NH3
   enzyme: tRNA(cytosine8) deaminase (EC 3.5.4.35)
   note: natural substrates, nucleotide
   ids: MetaCyc RXN-13995; BRENDA BR50464
11. cytosine6666 in apolipoprotein B mRNA + H2O = uracil6666 in apolipoprotein B mRNA + NH3
   enzyme: mRNA(cytosine6666) deaminase (EC 3.5.4.36)
   note: natural substrates, nucleotide, protein
   ids: MetaCyc RXN-13994; BRENDA BR50465
12. adenine in double-stranded RNA + H2O = hypoxanthine in double-stranded RNA + NH3
   enzyme: double-stranded RNA adenine deaminase (EC 3.5.4.37)
   note: natural substrates, nucleotide
   ids: MetaCyc RXN-13992; BRENDA BR50466
13. cytosine in single-stranded DNA + H2O = uracil in single-stranded DNA + NH3
   enzyme: single-stranded DNA cytosine deaminase (EC 3.5.4.38)
   note: natural substrates, nucleotide
   ids: MetaCyc RXN-13993; BRENDA BR50467
14. 5'-deoxyadenosine + H2O = 5'-deoxyinosine + NH3
   enzyme: 5'-deoxyadenosine deaminase (EC 3.5.4.41)
   note: natural substrates
   ids: MetaCyc RXN-15568; BRENDA BR51136
15. 3',5'-cyclic AMP + H2O = 3',5'-cyclic IMP + NH3
   enzyme: cAMP deaminase (EC 3.5.4.46)
   note: natural substrates
   ids: MetaCyc RXN-18398; BRENDA BR51994
16. 6-amino-2-hydroxypurine + H2O = xanthine + NH3
   enzyme: adenine deaminase (EC 3.5.4.2)
   note: natural substrates
   ids: MetaCyc RXN0-6708; BRENDA BS116418
17. 5-fluorocytosine + H2O = 5-fluorouracil + NH3
   enzyme: cytosine deaminase (EC 3.5.4.1); creatinine deaminase (EC 3.5.4.21)
   note: natural substrates
   ids: MetaCyc RXN-14129; BRENDA BS140967
18. dUTP + 2 H2O = dUMP + 2 phosphate
   enzyme: dCTP deaminase (EC 3.5.4.13)
   note: natural substrates
   ids: MetaCyc RXN-14199; BRENDA BS367865
19. CTP + H2O = UTP + NH3
   enzyme: dCTP deaminase (EC 3.5.4.13); cytidine deaminase (EC 3.5.4.5)
   note: natural substrates
   ids: MetaCyc RXN-14118; BRENDA BS367867
20. 1-(4-amino-2-methylpyrimid-5-ylmethyl)-3-(beta-hydroxyethyl)-2-methylpyridinium bromide + H2O = 1-(4-hydroxy-2-methylpyrimid-5-ylmethyl)-3-(beta-hydroxyethyl)-2-methylpyridinium bromide + NH3
   enzyme: pyrithiamine deaminase (EC 3.5.4.20)
   note: natural substrates
   ids: KEGG R04641; BRENDA BS165296
21. 3 H2O + GTP <=> Diphosphate + Formate + 2,5-Diamino-6-hydroxy-4-(5'-phosphoribosylamino)-pyrimidine
   enzyme: GTP cyclohydrolase II (EC 3.5.4.25)
   note: natural substrates
   ids: SABIO-RK 880; BRENDA BS165299
22. tRNA adenine + H2O <=> tRNA hypoxanthine + Ammonia
   enzyme: tRNA(adenine34) deaminase (EC 3.5.4.33)
   note: natural substrates, nucleotide
   ids: 
23. tRNA(Ala) adenine + H2O <=> tRNA(Ala) hypoxanthine + Ammonia
   enzyme: tRNAAla(adenine37) deaminase (EC 3.5.4.34)
   note: natural substrates, nucleotide
   ids: 
24. tRNA cytosine + H2O <=> tRNA uridine + Ammonia
   enzyme: tRNA(cytosine8) deaminase (EC 3.5.4.35)
   note: natural substrates, nucleotide
   ids: 
25. H+ + adenine34 in tRNA + H2O = hypoxanthine 34 in tRNAs + ammonium
   enzyme: tRNA(adenine34) deaminase (EC 3.5.4.33)
   note: natural substrates, nucleotide
   ids: MetaCyc RXN-13997
26. H+ + adenosine34 in [tRNAArg2] + H2O = inosine34 in [tRNAArg2] + ammonium
   enzyme:  (EC 3.5.4)
   note: natural substrates, nucleotide
   ids: MetaCyc RXN0-1081
27. adenine + H2O = allopurinol + NH3
   enzyme: guanosine deaminase (EC 3.5.4.15); guanine deaminase (EC 3.5.4.3)
   note: natural substrates
   ids: BRENDA BS141007
28. N6-(2-isopentenyl)adenine + H2O = hypoxanthine + 3-methylbut-2-en-1-amine
   enzyme: adenine deaminase (EC 3.5.4.2)
   note: natural substrates
   ids: BRENDA BS402777
29. 4-aminoimidazole + H2O = formiminoglycine + NH3 + unidentified product
   enzyme: aminoimidazolase (EC 3.5.4.8)
   note: natural substrates, generic
   ids: BRENDA BS141115
30. formyl-tetrahydromethanopterin = methenyl-tetrahydromethanopterin + H2O
   enzyme: methenyltetrahydromethanopterin cyclohydrolase (EC 3.5.4.27)
   note: natural substrates
   ids: BRENDA BS383161
31. 2'-deoxyguanosine + H2O = 2'-deoxyxanthosine + NH3
   enzyme: guanosine deaminase (EC 3.5.4.15); adenosine deaminase (EC 3.5.4.4)
   note: natural substrates
   ids: BRENDA BS141004
32. adenine34 in tRNAVal + H2O = hypoxanthine34 in tRNAVal + NH3
   enzyme: tRNA(adenine34) deaminase (EC 3.5.4.33)
   note: natural substrates, generic, nucleotide
   ids: BRENDA BS419334
33. adenine34 in tRNA + H2O = hypoxanthine34 in tRNA + NH3
   enzyme: tRNA(adenine34) deaminase (EC 3.5.4.33)
   note: natural substrates, generic, nucleotide
   ids: BRENDA BR50462
34. cytosine in single-stranded viral DNA + H2O = uracil in single-stranded viral DNA + NH3
   enzyme: cytosine deaminase APOBEC3G (EC 3.5.4.B9)
   note: natural substrates, generic, nucleotide
   ids: BRENDA BR50708
35. 5-methylcytosine in single-stranded DNA + H2O = thymine in single-stranded DNA + NH3
   enzyme: mRNA(cytosine6666) deaminase (EC 3.5.4.36)
   note: natural substrates, generic, nucleotide
   ids: BRENDA BS419301
36. adenine34 in tRNAArg + H2O = hypoxanthine34 in tRNAArg + NH3
   enzyme: tRNA(adenine34) deaminase (EC 3.5.4.33)
   note: natural substrates, generic, nucleotide
   ids: BRENDA BS419331
37. adenine34 in tRNAArg2 + H2O = hypoxanthine34 in tRNAArg2 + NH3
   enzyme: tRNA(adenine34) deaminase (EC 3.5.4.33)
   note: natural substrates, generic, nucleotide
   ids: BRENDA BS419332
38. adenine34 in tRNAThr(AGU) + H2O = hypoxanthine34 in tRNAThr(IGU) + NH3
   enzyme: tRNA(adenine34) deaminase (EC 3.5.4.33)
   note: natural substrates, generic, nucleotide
   ids: BRENDA BS419333
39. adenosine in double-stranded RNA + H2O = hypoxanthine in double-stranded RNA + NH3
   enzyme: double-stranded RNA adenine deaminase (EC 3.5.4.37)
   note: natural substrates, generic, nucleotide
   ids: BRENDA BS419336
40. cytosine in RNA + H2O = uracil in RNA + NH3
   enzyme: mRNA(cytosine6666) deaminase (EC 3.5.4.36)
   note: natural substrates, generic, nucleotide
   ids: BRENDA BS419397
41. deoxycytosine in single-stranded viral DNA + H2O = deoxyuridine in single-stranded viral DNA + NH3
   enzyme: cytosine deaminase APOBEC3G (EC 3.5.4.B9)
   note: natural substrates, generic, nucleotide
   ids: BRENDA BS421948
42. L-1-pyrroline-4-hydroxy-2-carboxylate + H2O = 2,5-dioxopentanoate + NH3
   enzyme: 1-pyrroline-4-hydroxy-2-carboxylate deaminase (EC 3.5.4.22)
   note: natural substrates
   ids: BRENDA BS165297
43. viramidine + H2O = ribavirin + NH3
   enzyme: adenosine deaminase (EC 3.5.4.4)
   note: natural substrates
   ids: BRENDA BS395017